MNXR203765: reaction in the MetaNetX namespace

Reaction: diphosphate + 4'-adenylyltobramycin = ATP + tobramycin
Mass and charge balanced.
Compounds:
- diphosphate (MNXM11; chebi:33019), HO7P2, charge -3, SMILES [H]OP(=O)([O-])OP(=O)([O-])[O-]
- 4'-adenylyltobramycin (MNXM1412666; chebi:233205), C28H53N10O15P, charge 4, SMILES NC1=NC=NC2=C1N=CN2[C@@H]1O[C@H](COP(=O)([O-])O[C@H]2C[C@@H]([NH3+])[C@@H](O[C@H]3[C@H](O)[C@@H](O[C@H]4O[C@H](CO)[C@@H](O)[C@H]([NH3+])[C@H]4O)[C@H]([NH3+])C[C@@H]3[NH3+])O[C@@H]2C[NH3+])[C@@H](O)[C@H]1O
- ATP (MNXM3; chebi:30616), C10H12N5O13P3, charge -4, SMILES NC1=NC=NC2=C1N=CN2[C@@H]1O[C@H](COP(=O)([O-])OP(=O)([O-])OP(=O)([O-])[O-])[C@@H](O)[C@H]1O
- tobramycin (MNXM95926; chebi:73678), C18H42N5O9, charge 5, SMILES [NH3+]C[C@H]1O[C@H](O[C@H]2[C@H](O)[C@@H](O[C@H]3O[C@H](CO)[C@@H](O)[C@H]([NH3+])[C@H]3O)[C@H]([NH3+])C[C@@H]2[NH3+])[C@H]([NH3+])C[C@@H]1O

The same reaction in each source database:
- Rhea 83687: tobramycin + ATP = 4'-adenylyltobramycin + diphosphate
